A tailoring enzyme of natural product biosynthesis.

Organism: Pseudomonas syringae pv. syringae
Cofactors: a-Ketoglutaric acid, Fe
C4-halogenation of a carrierbound-S-L-Threonin (L-Thr-S-SyrB1) in the syringomycin E pathway.

Reaction 1: halogenation. Single chlorination of L-Thr-S-SyrB1 complex using oxygen
  *SC(=O)C(N)C(C)O => *SC(=O)C(N)C(O)CCl (C4-monochlorination of L-threonin) [intermediate]
  reaction SMARTS: [*]-[#16:2]-[#6:3](-[#6:5](-[#6:7](-[#8:9])-[#6:8])-[#7:6])=[#8:4]>>[*]-[#16:2]-[#6:3](-[#6:5](-[#6:7](-[#6:8]-[Cl])-[#8:9])-[#7:6])=[#8:4]
  evidence: Chemical probe, Heterologous expression, In vitro assay; doi:10.1002/cbic.200500480
Reaction 2: halogenation. Single bromination of L-Thr-S-SyrB1 complex using oxygen. It is possible with bromide surplus but chlorination is always more likely.
  *SC(=O)[C](N)[C](C)O => *SC(=O)C(N)C(O)CBr (C4-monobromination of L-threonin) [intermediate]
  reaction SMARTS: [*]-[#16:2]-[#6:3](-[#6:5](-[#6:7](-[#8:9])-[#6:8])-[#7:6])=[#8:4]>>[*]-[#16:2]-[#6:3](-[#6:5](-[#6:7](-[#6:8]-Br)-[#8:9])-[#7:6])=[#8:4]
  evidence: Chemical probe, Heterologous expression, In vitro assay; doi:10.1002/cbic.200500480
Reaction 3: halogenation. Double chlorination of L-Thr-S-SyrB1 complex using oxygen. Dichlorination is only possible in vitro
  *SC(=O)[C](N)[C](C)O => *SC(=O)C(N)C(O)C(Cl)Cl (C4-dichlorination of L-threonin) [intermediate]
  reaction SMARTS: [*]-[#16:2]-[#6:3](-[#6:5](-[#6:7](-[#8:9])-[#6:8])-[#7:6])=[#8:4]>>[*]-[#16:2]-[#6:3](-[#6:5](-[#6:7](-[#6:8](-[Cl])-[Cl])-[#8:9])-[#7:6])=[#8:4]
  evidence: Chemical probe, Heterologous expression, In vitro assay; doi:10.1002/cbic.200500480

References: doi:10.1073/pnas.0504412102, doi:10.1002/cbic.200500480

The enzyme is SyrB2, Nonheme halogenase (MITE MITE0000402; uniprot Q9RBY6, genpept AAD50521.1).